Formation of the non-canonical BAF (ncBAF) complex

Organism: Homo sapiens
Source: Reactome R-HSA-9933947

Part of: SWI/SNF chromatin remodelers

A non-canonical form of the BAF complex (ncBAF) was identified in mammalian cells by gradient sedimentation and by IP-mass spectrometry studies against SMARCA4 or BRD9 (Alpsoy and Dykhuizen, 2018; Gatchalian et al, 2018; Mashtalir et al, 2018; Mashtalir et al, 2020; Michel et al, 2018; reviewed in Innis and Cabot, 2020). Unlike cBAF and pBAF, ncBAF does not contain SMARCE1 or SMARCB1, nor does it contain ARID1A/ARID1B, ARID2 or any BAF45/DPF family member; ncBAF is characterized by inclusion of complex-specific subunits BIRCA or BICRAL (also known as GLTSCR1 and GLTSCR1L, respectively) and BRD9 (Alpsoy and Dykhuizen, 2018; Gatchalian et al, 2018; Mashtalir et al, 2018; Mashtalir et al, 2020; Michel et al, 2018). ncBAF localizes to CTCF binding sites and plays a role in prostate cancer, synovial sarcomas, some leukemias and and rhabdoid tumors (Michel et al, 2018; Alpsoy and Dykhuizen, 2018; Hohmann et al, 2015; reviewed in Innis and Cabot, 2020).
PMID: 33053319, 33143733, 30343899, 29374058, 30397315, 27376689, 30510198

Steps in order:

1. BICRA, BICRAL and BRD9 bind SMARCC dimer:SMARCDs
In place of an ARID subunit (characteristic of cBAF and pBAf complexes), non-canonical BAF complexes (ncBAF) recruit one of two paralogous proteins, BICRA (also known as GLTSCR1) or BICRAL (also known as GLTSCR1L), and a bromodomain containing protein BRD9 that interacts with acetylated lysine residues (Alpsoy and Dykhuizen, 2018; Michel et al, 2018; Mashtalir et al, 2018; Mashtalir et al, 2020; Flynn et al, 2015, Filippakopolous et al, 2012).
BICRA (BRD4-interacting chromatin remodeling complex associated) binds to BRD4 (Rahman et al, 2011). BRD4 is an epigenetic reader protein that interacts with acetylated histones and has roles in epigenetic memory, transcriptional regulation and super-enhancer regulation (reviewed in Donati et al, 2018; Qian et al, 2023). BICRAL is 21% identical to BICRA and appears to occur in ncBAF complexes in a mutually exclusive way with BICRA (Alpsoy and Dykhuizen, 2018).
Equation: BICRA, BICRAL + BRD9 + SMARCC dimer:SMARCDs => SMARCC dimer:SMARCDs:BICRAs:BRD9
Takes place in: nucleoplasm
Where:
  BICRA, BICRAL = any of BICRA, BICRAL
  SMARCC dimer:SMARCDs = complex of SMARCD1,2,3, SMARCC dimers
  SMARCD1,2,3 = any of SMARCD1, SMARCD2, SMARCD3
  SMARCC dimers = any of SMARCC1 dimer, SMARCC1:SMARCC2 dimer, SMARCC2 dimer
  SMARCC1 dimer = complex of 2 SMARCC1
  SMARCC1:SMARCC2 dimer = complex of SMARCC2, SMARCC1
  SMARCC2 dimer = complex of 2 SMARCC2
  SMARCC dimer:SMARCDs:BICRAs:BRD9 = complex of BICRA, BICRAL, BRD9, SMARCC dimer:SMARCDs
PMID: 33053319, 21555454, 30343899, 22464331, 38135679, 29374058, 26365797, 30397315, 30466442
Follows, from another pathway: SMARCC binds SMARCD (in Formation of the polybromo-BAF (pBAF) complex); SMARCE1 and SMARCB1 bind SMARCC dimer:SMARCDs (in Formation of the polybromo-BAF (pBAF) complex)
Next: step 2

2. SS18-containing ATPase complex binds SMARCC dimer:SMARCDs:BICRAs:BRD9
Isolation of SMARC4A-containing complexes suggests that the ATPase module of cBAF, pBAF and ncBAF complexes exist as discrete, isolatable complexes. The ATPase modules of cBAF and ncBAF are the same, and consist of SMARCA2/4, a dimer of ACTB and ACTL6A/B/C (which together form the actin-related protein or ARP module linking the catalytic core of the SWI/SNF complex to the core/base module), the BCL7 proteins and SS18 or SS18L1 (Mashtalir et al, 2018; Mashtalir et al, 2020; He et al, 2020; reviewed in Eustermann et al, 2024).
Equation: SS18 ATPase complex + SMARCC dimer:SMARCDs:BICRAs:BRD9 => ncBAF
Takes place in: nucleoplasm
Where:
  SS18 ATPase complex = complex of BCL7A,B,C, ACTL6A, ACTB, SS18,SS18L1, SMARCA2,SMARCA4
  BCL7A,B,C = any of BCL7A, BCL7B, BCL7C
  SS18,SS18L1 = any of SS18, SS18L1
  SMARCA2,SMARCA4 = any of SMARCA2, SMARCA4
  ncBAF = complex of BICRA, BICRAL, BRD9, SMARCC dimer:SMARCDs, SS18 ATPase complex
PMID: 33053319, 30343899, 32001526, 38081975

Members (17): ACTB, ACTL6A, BCL7A, BCL7B, BCL7C, BICRA, BICRAL, BRD9, SMARCA2, SMARCA4, SMARCC1, SMARCC2, SMARCD1, SMARCD2, SMARCD3, SS18, SS18L1